Organism: Cronobacter sakazakii (strain ATCC BAA-894) (Enterobacter sakazakii)

Sub-pathway: (R)-pantoate from 3-methyl-2-oxobutanoate
Step 1 of 2: 3-methyl-2-oxobutanoate hydroxymethyltransferase, gene panB (ESA_03200), UniProt A7MGP6, EC 2.1.2.11
  (6R)-5,10-methylene-5,6,7,8-tetrahydrofolate + 3-methyl-2-oxobutanoate + H2O = 2-dehydropantoate + (6S)-5,6,7,8-tetrahydrofolate [RHEA:11824]
  Cofactors: Mg(2+)
  Location: Cytoplasm
  Function: Catalyzes the reversible reaction in which hydroxymethyl group from 5,10-methylenetetrahydrofolate is transferred onto alpha-ketoisovalerate to form ketopantoate.
  Evidence for the pathway: by sequence model

Sub-pathway: beta-alanine from L-aspartate
Step 1 of 1: Aspartate 1-decarboxylase, gene panD (ESA_03202), UniProt A7MGP8, EC 4.1.1.11
  L-aspartate + H(+) = beta-alanine + CO2 [RHEA:19497]
  Cofactors: pyruvate
  Location: Cytoplasm
  Function: Catalyzes the pyruvoyl-dependent decarboxylation of aspartate to produce beta-alanine.
  Evidence for the pathway: by sequence model

Sub-pathway: (R)-pantothenate from (R)-pantoate and beta-alanine
Step 1 of 1: Pantothenate synthetase, gene panC (ESA_03201), UniProt A7MGP7, EC 6.3.2.1
  (R)-pantoate + beta-alanine + ATP = (R)-pantothenate + AMP + diphosphate + H(+) [RHEA:10912]
  Location: Cytoplasm
  Evidence for the pathway: by sequence model

Pathway: (R)-pantothenate biosynthesis (cofactor biosynthesis) in Cronobacter sakazakii (strain ATCC BAA-894) (Enterobacter sakazakii).
